estrone sulfotransferase
EC 2.8.2.4
Class: Transferases > Transferring sulfur-containing groups > Sulfotransferases
Systematic name: 3'-phosphoadenylyl-sulfate:estrone 3-sulfonotransferase
Also called: 3'-phosphoadenylyl sulfate-estrone 3-sulfotransferase; estrogen sulfotransferase; estrogen sulphotransferase; oestrogen sulphotransferase; 3'-phosphoadenylylsulfate:oestrone sulfotransferase; 3'-phosphoadenylyl-sulfate:estrone 3-sulfotransferase

## Reaction
3'-phosphoadenylyl sulfate + estrone = adenosine 3',5'-bisphosphate + estrone 3-sulfate

## Reactions in KEGG
3'-Phosphoadenylyl sulfate + Estrone <=> Adenosine 3',5'-bisphosphate + Estrone 3-sulfate (R02350)

## Substrates
3'-phosphoadenylyl sulfate; estrone

## Products
adenosine 3',5'-bisphosphate; estrone 3-sulfate

## Pathways
Steroid hormone biosynthesis (map00140)
Metabolic pathways (map01100)

## Orthologs
estrone sulfotransferase (SULT1E1, STE, K01016): human SULT1E1

## History
EC 2.8.2.4 created 1965

## References
Adams JB and Poulos A. Enzymic synthesis of steroid sulphates. 3. Isolation and properties of estrogen sulphotransferase of bovine adrenal glands. Biochim Biophys Acta 146:493-508 (1967) PMID:4965224
Rozhin J et al. Studies on bovine adrenal estrogen sulfotransferase. Inhibition and possible involvement of adenine-estrogen stacking. J Biol Chem 252:7214-20 (1977) PMID:903358
Adams JB et al. Enzymic synthesis of steroid sulphates. IX. Physical and chemical properties of purified oestrogen sulphotransferase from bovine adrenal glands, the nature of its isoenzymic forms and a proposed model to explain its wave-like kinetics. Biochim Biophys Acta 370:160-88 (1974) PMID:4473218
